Relations of Homo sapiens NUTM2B in Comparative Toxicogenomics Database, through Pathway Commons

NUTM2B is affected by acrylamide [PMID 32763439]; p-chloromercuribenzoic acid [PMID 27188386].